1,2-dichlorobenzene dihydrodiol (cpd22742) in ModelSEED biochemistry

formula C6H6Cl2O2, charge 0, mass 180.0; SMILES O[C@@H]1C=C(Cl)C(Cl)=C[C@@H]1O; InChIKey SVBQAFNYQNHBOH-OLQVQODUSA-N

Synonyms: (1R,2S)-3,4-dichlorocyclohexa-3,5-diene-1,2-diol; 3,4-dichloro-cis-1,2-dihydroxy-1,2-dihydrocyclohexa-3,5-diene

MetaCyc CPD-10624

Formed in:
- NADH + O2 + H+ + o-Dichlorobenzene => NAD + 1,2-dichlorobenzene dihydrodiol (rxn25906, EC 1.14.12.f)
Consumed in:
- NAD + 1,2-dichlorobenzene dihydrodiol <=> NADH + H+ + 3,4-dichlorocatechol (rxn25907)